MNXR191569: reaction in the MetaNetX namespace

Reaction: a nitroaromatic compound (MNXM1136496) + 2 NAD(P)H (MNXM162231) = 2 NAD(P) (MNXM137) + a hydroxylaminoaromatic compound (MNXM1566441) + H2O (WATER)
Not balanced or not checked.
EC numbers: 1.7.1

The same reaction in each source database:
- MetaCyc RXN-13853: a hydroxylaminoaromatic compound + 2 NAD(P)+ + H2O <= a nitroaromatic compound + 2 NAD(P)H + 2 H+
